EC 1.8.99.B2: tetrathionate reductase (BRENDA)
Reaction: tetrathionate + a reduced electron acceptor = 2 thiosulfate + an oxidized electron acceptor
Class: Oxidoreductases > Acting on a sulfur group of donors > With unknown physiological acceptors
Synonyms: AFE_0042, C8J_0815, tetrathionate-forming thiosulfate dehydrogenase, tetrathionate-forming TSD, thiosulfate dehydrogenase, thiosulfate:quinone reductase, TQO, TSD, TsdA

Protein:
- Campylobacter jejuni, Acidithiobacillus thiooxidans, Acidithiobacillus thiooxidans SH, Salmonella enterica, Salmonella enterica JM1651, Wolinella succinogenes [Liu 2013, Sharmin 2016a, Sharmin 2016b, Muramatsu 2020, Kurth 2017, Jenner 2019]
- JCM7814; Acidithiobacillus thiooxidans, Acidithiobacillus thiooxidans JCM 7814 [Nakamura 2001]
- A0A0D6QDI4 (tetrathionate reductase subunit A); Anaeromyxobacter sp. PSR-1 [Muramatsu 2020]
- AFE_0042 (B7J3E3); Acidithiobacillus ferrooxidans [Kikumoto 2013]

Natural substrates and products:
- the TsdAC complex predominantly acts as a tetrathionate reductase in vivo; Wolinella succinogenes [Kurth 2017]
- 2 thiosulfate + ubiquinone -> tetrathionate + ubiquinol; Acidithiobacillus thiooxidans, Acidithiobacillus thiooxidans SH [Sharmin 2016b]
- tetrathionate + a reduced electron acceptor -> 2 thiosulfate + an oxidized electron acceptor; Campylobacter jejuni, Campylobacter jejuni NCTC 11828 [Liu 2013]
- tetrathionate + reduced electron acceptor -> 2 thiosulfate + oxidized electron acceptor; Salmonella enterica, Anaeromyxobacter sp. PSR-1, Salmonella enterica JM1651, Wolinella succinogenes [Muramatsu 2020, Kurth 2017]
- tetrathionate + reduced electron acceptor <=> 2 thiosulfate + oxidized electron acceptor; Campylobacter jejuni [Jenner 2019]

Substrates and products:
- no activity with cytochrome c; Acidithiobacillus thiooxidans, Acidithiobacillus thiooxidans SH [Sharmin 2016b]
- nonenzymatic reduction of ferricyanide is observed with thiosulfate; Acidithiobacillus ferrooxidans [Kikumoto 2013]
- recombinant WsTsdA purified from Escherichia coli catalyzes both thiosulfate oxidation and tetrathionate reduction. Activity measurement by performing thiosulfate-dependent ferricyanide reduction; Wolinella succinogenes [Kurth 2017]
- tetrathionate is the product of the TSD-oxidized thiosulfate, and ferricyanide or ubiquinone are the electron acceptors; Acidithiobacillus thiooxidans, Acidithiobacillus thiooxidans SH [Sharmin 2016b]
- the enzyme functions as a tetrathionate reductase and a thiosulfate oxidase, respectively; Campylobacter jejuni [Jenner 2019]
- 2 thiosulfate + ferricyanide -> tetrathionate + ferrocyanide; Acidithiobacillus thiooxidans, Acidithiobacillus thiooxidans SH, Acidithiobacillus ferrooxidans [Sharmin 2016a, Kikumoto 2013, Sharmin 2016b]
- 2 thiosulfate + ferricyanide -> tetrathionate + ferrocyanide (artificial electron acceptor); Acidithiobacillus thiooxidans, Acidithiobacillus thiooxidans SH [Sharmin 2016b]
- tetrathionate + a reduced electron acceptor -> 2 thiosulfate + an oxidized electron acceptor (bifunctional tetrathionate reductase/thiosulphate dehydrogenase); Campylobacter jejuni, Campylobacter jejuni NCTC 11828 [Liu 2013]
- tetrathionate + reduced electron acceptor <=> 2 thiosulfate + oxidized electron acceptor (for CjTsdA the maximum rate of tetrathionate reduction is approximately twice that of thiosulfate oxidation); Campylobacter jejuni [Jenner 2019]
- tetrathionate + reduced methyl viologen -> 2 thiosulfate + oxidized methyl viologen; Salmonella enterica, Anaeromyxobacter sp. PSR-1, Salmonella enterica JM1651 [Muramatsu 2020]
- tetrathionate + reduced methyl viologen <=> 2 thiosulfate + oxidized methyl viologen; Wolinella succinogenes [Kurth 2017]
- thiosulfate + oxidized acceptor -> tetrathionate + reduced acceptor (ferricyanide acts as electron acceptor); Acidithiobacillus thiooxidans, Acidithiobacillus thiooxidans JCM 7814 [Nakamura 2001]
- thiosulfate + oxidized acceptor -> tetrathionate + reduced acceptor (the activity does not couple with mammalian cytochrome c as electron acceptor); Acidithiobacillus thiooxidans, Acidithiobacillus thiooxidans JCM 7814 [Nakamura 2001]

Cofactors:
- absence of heme groups in the protein; Acidithiobacillus thiooxidans [Sharmin 2016a]
- no activity with cytochrome c from horse heart; Acidithiobacillus thiooxidans [Sharmin 2016b]
- no heme is detected. Ubiquinone and cytochrome C are no cofactors; Acidithiobacillus ferrooxidans [Kikumoto 2013]
- the enzyme contains no c-type heme molecule; Acidithiobacillus thiooxidans [Sharmin 2016b]
- ferricyanide; Acidithiobacillus ferrooxidans, Acidithiobacillus thiooxidans [Kikumoto 2013, Sharmin 2016b]
- heme (sequence shows two Cys-X2-Cys-His heme c-binding motifs, bifunctional tetrathionate reductase/thiosulphate dehydrogenase); Campylobacter jejuni [Liu 2013]
- heme (the enzyme TSdA is a periplasmic diheme cytochrome c with hemes. Two Cys-X-X-Cys-His heme c binding motifs are present in the sequence. The active site heme (heme 1) is characterized by an unusual His/Cys axial ligation in TsdA enzymes); Wolinella succinogenes [Kurth 2017]
- heme (two hemes, heme 1 and heme 2. Distal ligation of CjTsdA Heme 2 is provided by Asn254 and Met255); Campylobacter jejuni [Jenner 2019]
- heme c; Acidithiobacillus thiooxidans [Nakamura 2001]
- ubiquinone; Acidithiobacillus thiooxidans [Sharmin 2016b]

Metals and ions:
- no stimulation of the enzyme by Na2SO4 at at 100 mM; Acidithiobacillus thiooxidans [Sharmin 2016b]
- Cl- (activates); Acidithiobacillus thiooxidans [Sharmin 2016b]
- Fe2+ (in the enzyme bound hemes); Campylobacter jejuni [Jenner 2019]
- KCl (200 mM, presence of 200 mM NaCl, 86% of the activity in presence of 200 mM NaCl); Acidithiobacillus thiooxidans [Sharmin 2016a]
- KCl (moderately stimulating, at 200 mM); Acidithiobacillus thiooxidans [Sharmin 2016b]
- Mg2+ (activates); Acidithiobacillus thiooxidans [Sharmin 2016b]
- MgCl2 (200 mM, presence of 200 mM NaCl, 68% of the activity in presence of 200 mM NaCl); Acidithiobacillus thiooxidans [Sharmin 2016a]
- MgCl2 (moderately stimulating at 200 mM); Acidithiobacillus thiooxidans [Sharmin 2016b]
- MgSO4 (slightly stimulating, at 200 mM); Acidithiobacillus thiooxidans [Sharmin 2016b]
- Na2SO4 (150 mM Na-sulfate is required to generate maximum activity, 60% inhibition at 200 mM); Acidithiobacillus ferrooxidans [Kikumoto 2013]
- NaCl (activates, best at 200 mM); Acidithiobacillus thiooxidans [Sharmin 2016b]
- NaCl (maximum activity in presence of 200 mM NaCl); Acidithiobacillus thiooxidans [Sharmin 2016a]
- NaCl (stimulates, best at 200 mM); Acidithiobacillus thiooxidans [Sharmin 2016b]
- sulfite (activates 1.6fold at 2 mM, higher concentration of sulfite ions results in inhibition of the enzyme, and almost complete inhibition at 10 mM sulfite); Acidithiobacillus ferrooxidans [Kikumoto 2013]

Activators (+):
- cofactors might be required for the sulfate-dependent enzyme activation dissociated from the enzyme complex during purification; Acidithiobacillus ferrooxidans [Kikumoto 2013]
- TsdC (a unique membrane-associated lipoprotein from Wolinella succinogenes, enhances tetrathionate reductase activity of enzyme TsdA. This effect is much stronger in the tetrathionate-reducing than in the thiosulfate-oxidizing direction. The TsdAC complex predominantly acts as a tetrathionate reductase in vivo); Wolinella succinogenes [Kurth 2017]

Inhibitors (-):
- 2-heptyl-4-hydroxy-quinoline N-oxide (1 microM, presence of 200 mM NaCl, 12% residual activity); Acidithiobacillus thiooxidans [Sharmin 2016a]
- 2-heptyl-4-hydroxy-quinoline N-oxide (strong inhibition); Acidithiobacillus thiooxidans [Sharmin 2016b]
- 2-heptyl-4-hydroxyquinoline N-oxide (88% inhibition at 0.001 mM); Acidithiobacillus thiooxidans [Sharmin 2016b]
- 2-heptyl-4-hydroxyquinoline N-oxide (strong inhibition); Acidithiobacillus thiooxidans [Sharmin 2016b]
- N-ethylmaleimide (1 mM, presence of 200 mM NaCl, 84% residual activity); Acidithiobacillus thiooxidans [Sharmin 2016a]
- N-ethylmaleimide (16% inhibition at 1 mM); Acidithiobacillus thiooxidans [Sharmin 2016b]
- Na+ (inhibitory at high concentration above 200 mM; inihibits at high concentrations); Acidithiobacillus thiooxidans [Sharmin 2016b]
- Na2SO3 (70% inhibition at 1 mM); Acidithiobacillus thiooxidans [Sharmin 2016b]
- Na2SO4 (150 mM Na-sulfate is required to generate maximum activity, 60% inhibition at 200 mM); Acidithiobacillus ferrooxidans [Kikumoto 2013]
- Na2SO4 (54% inhibition at 200 mM); Acidithiobacillus thiooxidans [Sharmin 2016b]
- Sodium sulfate (100 mM, presence of 200 mM NaCl, 57% residual activity); Acidithiobacillus thiooxidans [Sharmin 2016a]
- sodium sulfite (0.1 mM, presence of 200 mM NaCl, 45% residual activity); Acidithiobacillus thiooxidans [Sharmin 2016a]
- sulfite; Acidithiobacillus thiooxidans [Sharmin 2016b]
- sulfite (activates 1.6fold at 2 mM, higher concentration of sulfite ions results in inhibition of the enzyme, and almost complete inhibition at 10 mM sulfite); Acidithiobacillus ferrooxidans [Kikumoto 2013]

KM:
- 0.01 mM for tetrathionate (pH 5.0, 42°C); Campylobacter jejuni [Liu 2013]
- 0.81 mM for thiosulfate; Acidithiobacillus thiooxidans [Nakamura 2001]

kcat:
- 426 s-1 for tetrathionate (pH 5.0, 42°C); Campylobacter jejuni [Liu 2013]

kcat/KM:
- 42600 mM-1 s-1 for tetrathionate (pH 5.0, 42°C); Campylobacter jejuni [Liu 2013]

Specific activity:
- 0.06 µmol/min/mg; Acidithiobacillus thiooxidans [Nakamura 2001]
- 13.8 µmol/min/mg (pH 2.5, 70°C, with ferricyanide); Acidithiobacillus ferrooxidans [Kikumoto 2013]
- 1975 µmol/min/mg (purified recombinant TsdAC, pH 5.5, 39°C); Wolinella succinogenes [Kurth 2017]
- 26 µmol/min/mg (crude extracts of strain JCM1651 grown on tetrathionate, pH 6.8, 30°C); Salmonella enterica [Muramatsu 2020]
- 45 µmol/min/mg (purified native enzyme, pH 4.0, 40°C); Acidithiobacillus thiooxidans [Sharmin 2016b]
- 47 µmol/min/mg (recombinant membranes from the Escherichia coli strain producing the WsTsdAC, pH 5.5, 39°C); Wolinella succinogenes [Kurth 2017]
- 6.5 µmol/min/mg (pH 2.5, 50°C, with ferricyanide); Acidithiobacillus ferrooxidans [Kikumoto 2013]
- 64 µmol/min/mg (pH 5.0, 42°C); Campylobacter jejuni [Liu 2013]

Function:
- TsdA is closely associated with the unprecedented lipoprotein TsdC encoded immediately downstream of tsdA in the same direction of transcription. TsdA from Wolinella succinogenes is a periplasmic diheme cytochrome c with hemes, lacking the 21-aa signal peptide. Two Cys-X-X-Cys-His heme c binding motifs are present in the sequence. The active site heme (heme 1) is characterized by an unusual His/Cys axial ligation in TsdA enzymes; Wolinella succinogenes [Kurth 2017]
- the dissimilatory As(V) reductase of strain PSR-1 shows no tetrathionate reductase activity; Anaeromyxobacter sp. PSR-1 [Muramatsu 2020]
- the tetrathionate reductase of Salmonella enterica strain 1651 shows no dissimilatory As(V) reductase activity; Salmonella enterica [Muramatsu 2020]
- evolution (strain SH might have acquired a unique gene encoding the 44 kDa protein by horizontal transfer, as the protein with a high score and coverage is not found in other Acidithiobacillus thiooxidans genomes); Acidithiobacillus thiooxidans [Sharmin 2016b]
- evolution (the enzyme encoded by gene PSR1_00330 belongs to the tetrathionate reductase (TtrA) clade in the DMSO reductase family, phylogenetic analysis. Phylogenetic analysis of gene PSR1_00329 suggested that the encoded TtrB-related proteins does not form a single clade but consists of three distinct clades within the small electron transfer subunits of the DMSO reductase family. The putative psr1_00329-psr1_00330 operon lacked a gene encoding a membrane anchor subunit of tetrathionate reductase (TtrC), but a gene encoding a c-type cytochrome (cyt c) is adjacent to these two genes); Anaeromyxobacter sp. PSR-1 [Muramatsu 2020]
- physiological function (a thiosulfate metabolizing enzyme is required for the sulfur-grown cells to metabolize the resulting thiosulfate); Acidithiobacillus thiooxidans [Sharmin 2016b]
- physiological function (thiosulfate dehydrogenase plays a significant role in thiosulfate oxidation in the acidophilic, obligately chemolithoautotroph, Acidithiobacillus ferrooxidans); Acidithiobacillus ferrooxidans [Kikumoto 2013]
- physiological function (thiosulfate dehydrogenases (TsdAs) are bidirectional bacterial di-heme enzymes that catalyze the interconversion of tetrathionate and thiosulfate at measurable rates in both directions, cf. EC 1.8.2.2, thiosulfate dehydrogenase. The active site heme 1 in the enzyme has His/Cys ligation in the ferric and ferrous states. In Campylobacter jejuni, TsdA heme 2 has His/Met ligation. Enzyme CjTsdA allows use of tetrathionate as a terminal respiratory electron sink); Campylobacter jejuni [Jenner 2019]

Localisation:
- membrane; Acidithiobacillus thiooxidans [Sharmin 2016a, Sharmin 2016b]
- membrane (TsdC from Wolinella succinogenes mediates membrane attachment of TsdA); Wolinella succinogenes [Kurth 2017]
- periplasm; Acidithiobacillus thiooxidans, Anaeromyxobacter sp. PSR-1 [Nakamura 2001, Muramatsu 2020]

Source tissue:
- NaCl at an optimum concentration of 0.35 M stimulated the growth of strain SH on elemental sulfur, while LiCl and KCl cannot sustain the growth; Acidithiobacillus thiooxidans [Sharmin 2016b]
- cell culture (enzyme activity measured using ferricyanide as the electron acceptor is detected in cell extracts of Astrain ATCC 23270 grown on tetrathionate or sulfur, but no activity is detected in ferrous iron-grown cells); Acidithiobacillus ferrooxidans [Kikumoto 2013]
- culture condition:sulfur-grown cell (NaCl at an optimum concentration of 0.35 M stimulates the growth of strain SH on elemental sulfur, while LiCl and KCl cannot sustain the growth of strain SH); Acidithiobacillus thiooxidans [Sharmin 2016b]

Variants:
- C138H (site-directed mutagenesis, spectroscopic and electrochemical mutant characterization); Campylobacter jejuni [Jenner 2019]
- C138M (site-directed mutagenesis, spectroscopic and electrochemical mutant characterization); Campylobacter jejuni [Jenner 2019]
- N254K (site-directed mutagenesis, spectroscopic and electrochemical mutant characterization); Campylobacter jejuni [Jenner 2019]

Subunits:
- the tsdA-like gene from Wolinella succinogenes encodes a periplasmic diheme cytochrome c with hemes, lacking the 21-aa signal peptide. Two Cys-X-X-Cys-His heme c binding motifs are present in the sequence. The active site heme (heme 1) is characterized by an unusual His/Cys axial ligation in TsdA enzymes; Wolinella succinogenes [Kurth 2017]
- x * 36247, calculated from sequence; Campylobacter jejuni [Liu 2013]
- x * 37103, mature protein with two c-hemes, without the signal peptide, and with an N-terminal Strep II-tag preceded by three amino acids and followed by four amino acids, sequence calculation; Campylobacter jejuni [Jenner 2019]
- dimer (2 * 40028, TsdA diheme cytochrome c with hemes, lacking the 21-aa signal peptide, sequence calculation); Wolinella succinogenes [Kurth 2017]
- dimer (2 * 44000, SDS-PAGE); Acidithiobacillus thiooxidans [Sharmin 2016a]
- homodimer (2 * 44000, SDS-PAGE); Acidithiobacillus thiooxidans [Sharmin 2016b]
- monomer (1 * 25000, SDS-PAGE); Acidithiobacillus ferrooxidans [Kikumoto 2013]
- monomer (1 * 27900, SDS-PAGE); Acidithiobacillus thiooxidans [Nakamura 2001]

Molecular weight:
- 25000 Da (gel filtration); Acidithiobacillus ferrooxidans [Kikumoto 2013]
- 27000 Da (gel filtration); Acidithiobacillus thiooxidans [Nakamura 2001]
- 27900 Da (1 * 27900, SDS-PAGE); Acidithiobacillus thiooxidans [Nakamura 2001]
- 36247 Da (x * 36247, calculated from sequence); Campylobacter jejuni [Liu 2013]
- 44000 Da (SDS-PAGE); Acidithiobacillus thiooxidans [Sharmin 2016a]
- 80000 Da (about, recombinant enzyme, gel filtration); Wolinella succinogenes [Kurth 2017]
- 99000 Da (gel filtration); Acidithiobacillus thiooxidans [Sharmin 2016a, Sharmin 2016b]

pH optimum:
- 2.5; Acidithiobacillus ferrooxidans [Kikumoto 2013]
- 3.5; Acidithiobacillus thiooxidans [Nakamura 2001]
- 4; Acidithiobacillus thiooxidans [Sharmin 2016a, Sharmin 2016b]
- 5 (assay at); Campylobacter jejuni [Liu 2013]
- 5.5 (assay at); Wolinella succinogenes [Kurth 2017]
- 6.8 (assay at); Salmonella enterica, Anaeromyxobacter sp. PSR-1 [Muramatsu 2020]

pH range:
- 2.5-5.5 (activity range, profile overview); Acidithiobacillus thiooxidans [Sharmin 2016b]

Temperature optimum:
- 30 °C (assay at); Salmonella enterica, Anaeromyxobacter sp. PSR-1 [Muramatsu 2020]
- 35 °C; Acidithiobacillus thiooxidans [Nakamura 2001]
- 39 °C (assay at); Wolinella succinogenes [Kurth 2017]
- 40 °C; Acidithiobacillus thiooxidans [Sharmin 2016a, Sharmin 2016b]
- 42 °C (assay at); Campylobacter jejuni [Liu 2013]
- 70 °C; Acidithiobacillus ferrooxidans [Kikumoto 2013]

pH stability:
- 5-7; Acidithiobacillus thiooxidans [Nakamura 2001]

Thermal stability:
- 100 °C (inactivation); Acidithiobacillus thiooxidans [Sharmin 2016b]
- 45 °C (stable up to); Acidithiobacillus thiooxidans [Nakamura 2001]

Cloning:
- gene tsdA, recombinant expression of Strep-tagged enzyme in Escherichia coli strains BL21(DE3) and C43(DE3), coexpression with Strep-tagged Wolinella succinogenes TsdC; Wolinella succinogenes [Kurth 2017]
- genes PSR1_00330 /ttrA and PSR1_003329/ttrB, DNA and amino acid sequence determination and analysis, sequence comparisons and phylogenetic analysis. The putative psr1_00329-psr1_00330 operon lacks a gene encoding a membrane anchor subunit of tetrathionate reductase (TtrC), but a gene encoding a c-type cytochrome (cyt c) is adjacent to these two genes. RT-PCR enzyme expression analysis; Anaeromyxobacter sp. PSR-1 [Muramatsu 2020]
- recombinant enzyme expression in Escherichia coli strain BL21(DE3), subcloning in Escherichia coli strain DH5alpha; Acidithiobacillus ferrooxidans [Kikumoto 2013]
- recombinant expression of wild-type and mutant Strep II-tagged enzymes; Campylobacter jejuni [Jenner 2019]

Purification:
- 71fold enrichment with a recovery of 4.3% of the total activity; Acidithiobacillus thiooxidans [Sharmin 2016a]
- native enzyme 71.4fold from the membrane fraction of strain SH by solubilization with n-dodecyl-beta-D-maltopyranoside, ultracentrifugation, anion exchange chromatography, dialysis, ultrafiltration, and gel filtration; Acidithiobacillus thiooxidans [Sharmin 2016b]
- native enzyme 71.4fold from the solubilized membrane fraction by ultracentrifugation, anion exchange chromatography, dialysis, and ultrafiltration; Acidithiobacillus thiooxidans [Sharmin 2016b]
- native periplasmic enzyme from strain ATCC 23270 and recombinant enzyme from Escherichia coli strain BL21(DE3) celll extract by ammonium sulfate fractionation, cation exchange chromatography, dialysis, hydrophobic interaction chromatography, ultrafilatration, and gel filtration; Acidithiobacillus ferrooxidans [Kikumoto 2013]
- recombinant Strep-tagged enzyme TsdA 41fold from Escherichia coli strains BL21(DE3) and C43(DE3) by membrane solubilization, affinity chromatography, desalting gel filtration, and ultrafiltration recombinant Strep-tagged TsdC by two steps of ultracentrifugation at 100000 x g, followed by affinity chromatography; Wolinella succinogenes [Kurth 2017]
- using chromatography on Phenyl-Sepharose column, CM-cellulose column and hydroxylapatite column; Acidithiobacillus thiooxidans [Nakamura 2001]

Application:
- the Acidithiobacillus thiooxidans strain SH enzyme is isolated to develop a bioleaching process for NaCl-containing sulfide minerals. Thiosulfate-metabolizing activity is most important for bioleaching, as the sulfur moiety of sulfide minerals is thought to be metabolized via thiosulfate as an intermediate; Acidithiobacillus thiooxidans [Sharmin 2016b]

Names used:
- AFE_0042 (locus name); Acidithiobacillus ferrooxidans [Kikumoto 2013]
- C8J_0815 (locus name); Campylobacter jejuni [Liu 2013]
- CjTsdA; Campylobacter jejuni [Jenner 2019]
- di-heme TsdA; Campylobacter jejuni [Jenner 2019]
- tetrathionate-forming thiosulfate dehydrogenase; Acidithiobacillus ferrooxidans [Kikumoto 2013]
- tetrathionate-forming TSD; Acidithiobacillus ferrooxidans, Acidithiobacillus thiooxidans [Kikumoto 2013, Sharmin 2016b]
- thiosulfate dehydrogenase; Acidithiobacillus thiooxidans, Campylobacter jejuni [Sharmin 2016a, Sharmin 2016b, Jenner 2019]
- thiosulfate:quinone reductase; Acidithiobacillus thiooxidans [Sharmin 2016b]
- TQO; Acidithiobacillus thiooxidans [Sharmin 2016b]
- TSD; Acidithiobacillus thiooxidans, Acidithiobacillus ferrooxidans [Sharmin 2016a, Kikumoto 2013, Sharmin 2016b]
- TsdA; Wolinella succinogenes, Campylobacter jejuni [Kurth 2017, Jenner 2019]
- TsdA (bifunctional tetrathionate reductase/thiosulfate dehydrogenase); Campylobacter jejuni [Liu 2013]
- ttrA; Salmonella enterica, Anaeromyxobacter sp. PSR-1 [Muramatsu 2020]
- WsTsdA; Wolinella succinogenes [Kurth 2017]

References:
[Nakamura 2001] Nakamura, K.; Nakamura, M.; Yoshikawa, H.; Amano, Y. Purification and properties of thiosulfate dehydrogenase from Acidithiobacillus thiooxidans JCM7814 (2001), Biosci. Biotechnol. Biochem., 65, 102-108.
[Liu 2013] Liu, Y.; Denkmann, K.; Kosciow, K.; Dahl, C.; Kelly, D. Tetrathionate stimulated growth of Campylobacter jejuni identifies a new type of bi-functional tetrathionate reductase (TsdA) that is widely distributed in bacteria (2013), Mol. Microbiol., 88, 173-188.
[Sharmin 2016a] Sharmin, S.; Yoshino, E.; Kanao, T.; Kamimura, K. Characterization of a novel thiosulfate dehydrogenase from a marine acidophilic sulfur-oxidizing bacterium, Acidithiobacillus thiooxidans strain SH (2016), Biosci. Biotechnol. Biochem., 80, 273-278.
[Kikumoto 2013] Kikumoto, M.; Nogami, S.; Kanao, T.; Takada, J.; Kamimura, K. Tetrathionate-forming thiosulfate dehydrogenase from the acidophilic, chemolithoautotrophic bacterium Acidithiobacillus ferrooxidans (2013), Appl. Environ. Microbiol., 79, 113-120 .
[Sharmin 2016b] Sharmin, S.; Yoshino, E.; Kanao, T.; Kamimura, K. Characterization of a novel thiosulfate dehydrogenase from a marine acidophilic sulfur-oxidizing bacterium, Acidithiobacillus thiooxidans strain SH (2016), Biosci. Biotechnol. Biochem., 80, 273-278 .
[Muramatsu 2020] Muramatsu, F.; Tonomura, M.; Yamada, M.; Kasahara, Y.; Yamamura, S.; Iino, T.; Amachi, S. Possible involvement of a tetrathionate reductase homolog in dissimilatory arsenate reduction by Anaeromyxobacter sp. strain PSR-1 (2020), Appl. Environ. Microbiol., 86, e00829-20 .
[Kurth 2017] Kurth, J.M.; Schuster, A.; Seel, W.; Herresthal, S.; Simon, J.; Dahl, C. TsdC, a unique lipoprotein from Wolinella succinogenes that enhances tetrathionate reductase activity of TsdA (2017), FEMS Microbiol. Lett., 364, fnx003 .
[Jenner 2019] Jenner, L.P.; Kurth, J.M.; van Helmont, S.; Sokol, K.P.; Reisner, E.; Dahl, C.; Bradley, J.M.; Butt, J.N.; Cheesman, M.R. Heme ligation and redox chemistry in two bacterial thiosulfate dehydrogenase (TsdA) enzymes (2019), J. Biol. Chem., 294, 18002-18014 .